Drug: Meticrane (JP18/INN)
KEGG drug D01605
Also called: Arresten (TN)

Properties:
- Formula: C10H13NO4S2
- Exact mass: 275.0286
- Mol weight: 275.35

Efficacy:
- Antihypertensive, Diuretic, Na+-Cl- symport inhibitor

Targets:
- SLC12A3 (TSC)

Interactions:
- Drug interaction

Class:
- Cardiovascular agent
- DG03231  Antihypertensive
- DG02992  Thiazide related diuretic
- DG01690  Sulfonamide diuretic
- DG02992  Thiazide related diuretic

Classification:
- Anatomical Therapeutic Chemical (ATC) classification > C CARDIOVASCULAR SYSTEM > C03 DIURETICS > C03B LOW-CEILING DIURETICS, EXCL. THIAZIDES > C03BA Sulfonamides, plain > C03BA09 Meticrane
- Drug groups > Cardiovascular agent > DG03231  Antihypertensive > DG02992  Thiazide related diuretic
- Drug groups > Cardiovascular agent > DG01690  Sulfonamide diuretic > DG02992  Thiazide related diuretic
- Target-based classification of drugs > Transporters > Solute carrier family > SLC12 > SLC12A3 (TSC)
- Drugs listed in the Japanese Pharmacopoeia > Chemicals

Comment:
- Sulfonamide derivative
- ATC code: C03BA09

Cross-references:
- CAS: 1084-65-7
- PubChem: 7848668
- LigandBox: D01605
- NIKKAJI: J7.246J
